A KEGG ortholog group

Diseases
Cold-induced sweating syndrome (H00935)

Functional classification
KEGG Orthology (KO) > Brite Hierarchies > Protein families: signaling and cellular processes > Domain-containing proteins not elsewhere classified
Domain-containing proteins not elsewhere classified > Fibronectin (FN) domain-containing proteins > Fibronectin type III domain-containing proteins

This ortholog is cytokine receptor-like factor 1.
KEGG ortholog K24481
Symbol: CRLF1

Genes in model organisms
Homo sapiens (human): CRLF1
Mus musculus (house mouse): Crlf1
Rattus norvegicus (rat): Crlf1
Danio rerio (zebrafish): crlf1a, crlf1b

References
Elson GC et al. Cytokine-like factor-1, a novel soluble protein, shares homology with members of the cytokine type I receptor family. J Immunol 161:1371-9 (1998) PMID:9686600
